Left side:
- 2,2-dihydroxyspheroidene: CHEBI:91223; formula C41H60O3, charge 0; SMILES COC(C)(C)C(O)(O)/C=C/C(C)=C/C=C/C(C)=C/C=C/C(C)=C/C=C/C=C(C)/C=C/C=C(\C)CC/C=C(\C)CCC=C(C)C
Right side:
- spheroiden-2-one: CHEBI:62480; formula C41H58O2, charge 0; SMILES COC(C)(C)C(=O)/C=C/C(C)=C/C=C/C(C)=C/C=C/C(C)=C/C=C/C=C(C)/C=C/C=C(\C)CC/C=C(\C)CCC=C(C)C
- H2O [water]: CHEBI:15377; formula H2O, charge 0; SMILES O
Reaction SMILES (left to right): COC(C)(C)C(O)(O)/C=C/C(C)=C/C=C/C(C)=C/C=C/C(C)=C/C=C/C=C(C)/C=C/C=C(\C)CC/C=C(\C)CCC=C(C)C>>COC(C)(C)C(=O)/C=C/C(C)=C/C=C/C(C)=C/C=C/C(C)=C/C=C/C=C(C)/C=C/C=C(\C)CC/C=C(\C)CCC=C(C)C.[H]O[H]
Status: approved, chemically balanced.

Enzymes curated in Swiss-Prot (3 proteins, 3 organisms):
- Cereibacter sphaeroides (strain ATCC 17023 / DSM 158 / JCM 6121 / CCUG 31486 / LMG 2827 / NBRC 12203 / NCIMB 8253 / ATH 2.4.1.) (Rhodobacter sphaeroides): crtA, Spheroidene monooxygenase (Q3J189; physiological direction left-to-right; by similarity)
- Rhodobacter capsulatus (strain ATCC BAA-309 / NBRC 16581 / SB1003): crtA, Spheroidene monooxygenase (P17055; physiological direction left-to-right; curator inference; PMID:19136077)
- Rubrivivax gelatinosus (Rhodocyclus gelatinosus) (Rhodopseudomonas gelatinosa): crtA, Spheroidene monooxygenase (Q83YH3; physiological direction left-to-right; curator inference; PMID:19136077)

Literature: PMID:20851979, PMID:19136077

These participants make up RHEA:49336: 2,2-dihydroxyspheroidene = spheroiden-2-one + H2O
Cross-references: MetaCyc RXN-15625
Comment: RHEA:49339 part-of RHEA:33027
